Relations of Homo sapiens DNAJC14 in Comparative Toxicogenomics Database, through Pathway Commons
Pathway Commons computed the links between genes from records about chemicals. Many just mean that two genes share a chemical or a treatment in the cited papers.

DNAJC14 has its expression controlled by INS [PMID 28628672].
DNAJC14 is affected by (-)-epigallocatechin 3-gallate [PMID 22079256]; 2-palmitoylglycerol [PMID 37199045]; 3-isobutyl-1-methyl-7H-xanthine [PMID 28628672]; 4,4'-sulfonyldiphenol [PMID 31601247]; Arsenic [PMID 25304211]; Delta(9)-tetrahydrocannabinol [PMID 29691375]; acrylamide [PMID 32763439]; aflatoxin B1 [PMID 27153756]; benzo[a]pyrene [PMID 20106945, 27901495]; bisphenol F [PMID 28628672]; bortezomib [PMID 20977926]; copper(II) sulfate [PMID 19549813]; dexamethasone [PMID 28628672]; doxorubicin [PMID 29803840]; indometacin [PMID 28628672]; menadione [PMID 20044591]; potassium chromate [PMID 22079256]; urethane [PMID 28818685].